A human disease entry

Genes:
SOCS1 (suppressor of cytokine signaling 1)

Pathways:
JAK-STAT signaling pathway (hsa04630)
Osteoclast differentiation (hsa04380)
Prolactin signaling pathway (hsa04917)
Ubiquitin mediated proteolysis (hsa04120)

This disease is Familial autoinflammatory syndrome with or without immunodeficiency.
KEGG disease H02561
Category: Immune system disease

Familial autoinflammatory syndrome with or without immunodeficiency (AISIMD) is an early onset autoimmune disease caused by mutations in the SOCS1 gene. Patients have autoimmune cytopenia and organ-specific autoimmunity. Some patients may have symptoms of systemic lupus erythematosus, or lymphoproliferation.

Classification:
Human diseases in ICD-11 classification > 04 Diseases of the immune system > Autoinflammatory disorders > 4A60  Monogenic autoinflammatory syndromes

Cross-references:
ICD-11: 4A60.Y
OMIM: 619375

References:
Hadjadj J et al. Early-onset autoimmunity associated with SOCS1 haploinsufficiency. Nat Commun 11:5341 (2020) doi:10.1038/s41467-020-18925-4
Alexander WS et al. SOCS1 is a critical inhibitor of interferon gamma signaling and prevents the potentially fatal neonatal actions of this cytokine. Cell 98:597-608 (1999) doi:10.1016/s0092-8674(00)80047-1
